A drug

Properties:
- Formula: C24H19N3O5S
- Exact mass: 461.1045
- Mol weight: 461.49

Efficacy:
- Analgesic, Anti-inflammatory, COX inhibitor

Targets:
- PTGS1 (COX1)
- PTGS2 (COX2)

Pathways of the targets:
- Arachidonic acid metabolism (hsa00590)

Metabolism:
- Enzyme: CYP2C9

Class:
- Anti-inflammatory
- DG01504  Nonsteroidal anti-inflammatory drug (NSAID)
- DG01910  Anti-inflammatory drug, oxicams
- Metabolizing enzyme substrate
- DG01642  CYP2C9 substrate

Name of this drug: Piroxicam cinnamate (USAN)
KEGG drug D05512

Classification:
- Anatomical Therapeutic Chemical (ATC) classification > M MUSCULO-SKELETAL SYSTEM > M01 ANTIINFLAMMATORY AND ANTIRHEUMATIC PRODUCTS > M01A ANTIINFLAMMATORY AND ANTIRHEUMATIC PRODUCTS, NON-STEROIDS > M01AC Oxicams > M01AC01 Piroxicam
- Anatomical Therapeutic Chemical (ATC) classification > M MUSCULO-SKELETAL SYSTEM > M02 TOPICAL PRODUCTS FOR JOINT AND MUSCULAR PAIN > M02A TOPICAL PRODUCTS FOR JOINT AND MUSCULAR PAIN > M02AA Antiinflammatory preparations, non-steroids for topical use > M02AA07 Piroxicam
- Anatomical Therapeutic Chemical (ATC) classification > S SENSORY ORGANS > S01 OPHTHALMOLOGICALS > S01B ANTIINFLAMMATORY AGENTS > S01BC Antiinflammatory agents, non-steroids > S01BC06 Piroxicam
- Drug groups > Anti-inflammatory > DG01504  Nonsteroidal anti-inflammatory drug (NSAID) > DG01910  Anti-inflammatory drug, oxicams > DG00752  Piroxicam
- Drug groups > Metabolizing enzyme substrate > DG01642  CYP2C9 substrate > DG00752  Piroxicam
- Target-based classification of drugs > Enzymes > Oxidoreductases (EC1) > Prostaglandin synthase > PTGS1 (COX1)
- Target-based classification of drugs > Enzymes > Oxidoreductases (EC1) > Prostaglandin synthase > PTGS2 (COX2)
- Drug metabolizing enzymes and transporters [br08309.html] > Drug metabolizing enzymes

Comment:
- Oxicams
- ATC code: M01AC01 M02AA07 S01BC06
- Chemical structure group: DG00752
- Product (DG00752): D00127<US>

Cross-references:
- CAS: 87234-24-0
- PubChem: 47207181
- LigandBox: D05512
